Candidate Homo sapiens genes, from OCR of the figure and alias matching: CYBB, MBD1, BAHD1

Caption: Bacterial nucleomodulins targeting chromatin. Schematic representation of Chlamydia, Anaplasma, Listeria, and Shigella secreted factors involved in the control of gene expression in the nucleus of host cells, as detailed in the text. The bacterial nucleomodulins are in yellow. 1. Chlamydia histone-methyltransferase NUE methylate’s mammalian histones. However, target genes are unknown. 2. Binding to AT-rich sequences and silencing of CYBB expression by Anaplasma Ank effector AnkA. 3. Inhibition of the BAHD1-associated heterochromatic complex and induction of interferon-stimulated genes by Listeria LntA. On Listeria infection, an unknown signaling pathway drives the BAHD1-associated chromatin complex (see C) to repress interferon-stimulated genes. When Listeria produces and secretes LntA, this factor enters the nucleus and interacts with BAHD1, destabilizes the silencing complex, restores histone acetylation (Ac), and enhances the expression of ISGs. 4. Control of a set of NF-κB (p65-p50) regulated genes by Shigella posttranslational modifiers OspF, which eliminylates MAP kinases preventing phosphorylation of histone H3, and IpaH9.8, which ubiquitinylates and promotes degradation of the splicing factor U2AF35. OspF and another effector, OspB, bind the retinoblastoma protein (Rb), which potentially recruits several chromatin-remodeling enzymes (not shown). Ac, Acetylation; Me, methylation; P, phosphorylation; E, eliminylation; UB, ubiquitinylation.
Paper: Epigenetics and Bacterial Infections. Hélène Bierne, et al. Cold Spring Harb Perspect Med. 2012 Dec;2(12):a010272. PMC3543073, F4
Pathway figure: Bacterial nucleomodulins targeting chromatin
